MNXR204447: reaction in the MetaNetX namespace

Reaction: all-cis-7,10,13,16,19-docosapentaenoate (MNXM1555884) [side 1] = all-cis-7,10,13,16,19-docosapentaenoate (MNXM1555884) [side 2]
Mass and charge balanced. Transport between compartments.
Compounds:
- all-cis-7,10,13,16,19-docosapentaenoate (MNXM1555884; hmdb:HMDB0304261), C22H33O2, charge -1, SMILES CC/C=C\C/C=C\CC=CC/C=C\C/C=C\CCCCCC(=O)[O-]

The same reaction in each source database:
- VMH CLPNDt: clupanodonic acid [extracellular] => clupanodonic acid [cytosol]
- VMH HMR_9771: clupanodonic acid [lysosome] => clupanodonic acid [cytosol]
